Organism: Gallus gallus
Assembly: Heterodimer

Components:
RXRA (UniProt A0A1D5P2B5), 1 copy
THRA (Thyroid hormone receptor alpha, UniProt P04625), 1 copy

Ligands: triiodothyronine (CHEBI:28774); L-thyroxine (CHEBI:18332)
PDB structures: 3uvv
Evidence: biological system reconstruction evidence by experimental evidence from mixed species used in manual assertion (ECO:0005543)
References: PMID 22474364, PMID 21804933

Complex: RXRalpha-TRalpha nuclear hormone receptor complex
Complex Portal accession: CPX-704
Also called: NR2B1-NR1A1 complex; Thyroid hormone receptor complex

Member of the nuclear receptor family of ligand-regulated transcription factor complexes controlling the expression of numerous genes with a role in cellular differentiation, proliferation and apoptosis. Thyroid hormone receptors (TRs) regulate gene expression in response to thyroid hormone, predominantly triiodothyronine, T3. Thyroid hormones are essential for early development and also for metabolic balance. The 9-cis retinoic acid receptor (retinoid X receptor, RXR) is an important member of the nuclear receptor family because it forms heterodimers with many other receptors, including the all-trans retinoic acid receptor (RAR). Receptors bind to T3 response elements (TREs) via their DNA-binding domains (DBD) and contain a C-terminal ligand-binding domain (LBD) that binds the hormone. Unliganded receptor generally represses basal transcription. RXRA-THRA is a non-permissive receptor that cannot be activated by an RXR agonist but only by an agonist of the dominant partner receptor, THRA. Upon ligand binding, the LBD undergoes a conformational change that results in the release of corepressors, the recruitment of coactivators, and the activation of transcription.

Properties: All RXR heterodimers cooperatively bind response elements composed of two hexameric half-sites arranged in a direct repeat configuration with characteristic inter‐half‐site spacings of 1-5 base-pairs (known as DR1-DR5, respectively), giving the complex specificity for a 12-mer motif. DR motifs are asymmetric and can be read in one direction only. RXR-TR complexes preferentially bind DR4 and may also bind to inverted repeats. RXR and partner nuclear receptors first dimerize, then bind to the DNA which involves polar functional groups in the minor grooves of DNA, as well as a well-ordered hydration spine associating with the DNA structure. A minor groove compression at the protein-protein junction is also electrostatically favorable. The structure of TR-T3 within TR-T3:RXR-9-cis retinoic acid is in a relative state of disorder and the observed kinetics of binding show that T3 dissociates more rapidly from TR-T3:RXR-9-cis retinoic acid than from TR-T3:RXR. It is proposed that 9-cis retinoic acid functions as an allosteric repressor of TR:RXR transactivation by stimulating conformational changes within the complex.

Gene Ontology: RNA polymerase II transcription factor complex (GO:0090575); mRNA transcription from RNA polymerase II promoter (GO:0042789); positive regulation of transcription from RNA polymerase II promoter (GO:0045944); thyroid hormone binding (GO:0070324); sequence-specific DNA binding (GO:0043565); retinoic acid-responsive element binding (GO:0044323); positive regulation of thyroid hormone mediated signaling pathway (GO:0002157); DNA-binding transcription factor activity, RNA polymerase II-specific (GO:0000981)